Organism: Homo sapiens

Regulation collected from pathway and interaction resources:
1. AR (Androgen receptor) regulates transcription of [this gene product] [HTRIdb; PMID 20610535]
2. FOXP3 (Forkhead box protein P3) regulates transcription of [this gene product] [HTRIdb; PMID 20554955]
3. NR1I2 (Nuclear receptor subfamily 1 group I member 2) induces transcription of [this gene product] [HTRI, HTRIdb, DoRothEA confidence D; PMID 19129222]
4. Binding partners, no direction known: RAD51AP1 [BioGRID, HINT; PMID 29563287, 19615732, 27239033, 33961781]; USP12 [BioGRID, HINT, Lit-BM-17; PMID 27650958, 19615732, 27373336, 19075014, 21183687, 24850727, 26462181, 26811477, 27463890]; USP46 [DIP, HINT, Lit-BM-17; PMID 26388029, 19615732, 31632687, 33961781, 19075014, 21183687, 24850727, 25744535, 26186194, 27463890]

Intercellular roles and location: intracellular

Target: WDR48
Identifier: Q8TAF3
Protein name: WD repeat-containing protein 48